EC 2.5.1.22: spermine synthase (BRENDA) (part 2 of 2)
Reaction: S-adenosyl 3-(methylthio)propylamine + spermidine = S-methyl-5'-thioadenosine + spermine

Protein in Mus musculus: studied in [Ikeguchi 2003, Ikeguchi 2006, Pegg 2010, Pegg 2011]
Natural substrates and products in Mus musculus: spermine synthase is clearly essential for mammalia [Pegg 2010]; S-adenosylmethioninamine + spermidine -> S-methyl-5'-thioadenosine + spermine (decarboxylated S-adenosylmethionine is an essential intermediate in the synthesis of polyamines) [Pegg 2011]
Substrates and products in Mus musculus: S-adenosyl-L-methioninamine + spermidine -> 5'-methylthioadenosine + spermine [Ikeguchi 2006]; S-adenosylmethioninamine + spermidine -> S-methyl-5'-thioadenosine + spermine [Pegg 2011]
Inhibitors (-) in Mus musculus: 1-aminooxy-3-N-(3-aminopropyl)-aminopropane (competitive inhibitor) [Ikeguchi 2006]; 3-(RS)-(5'-deoxy-5'-carbaadenos-6'-yl)spermidine (IC50: 750 nM) [Ikeguchi 2006]; N-(3-aminopropyl)cyclohexylamine (IC50: 0.2 mM) [Ikeguchi 2006]; N-butyl-1,3-diaminopropane (IC50: 0.4 mM) [Ikeguchi 2006]; N-[(2-aminooxyethyl)-1,4-diaminobutane] (competitive inhibitor) [Ikeguchi 2006]; S-adenosyl-1,12-diamino-3-thio-9-azadodecane (IC50: 20 nM) [Ikeguchi 2006]
Ki in Mus musculus: 0.0015 mM for 1-aminooxy-3-N-(3-aminopropyl)-aminopropane [Ikeguchi 2006]; 0.186 mM for N-[(2-aminooxyethyl)-1,4-diaminobutane] [Ikeguchi 2006]
IC50 in Mus musculus: 0.00002 mM for S-adenosyl-1,12-diamino-3-thio-9-azadodecane (IC50: 20 nM) [Ikeguchi 2006]; 0.00075 mM for 3-(RS)-(5'-deoxy-5'-carbaadenos-6'-yl)spermidine (IC50: 750 nM) [Ikeguchi 2006]; 0.2 mM for N-(3-aminopropyl)cyclohexylamine (IC50: 0.2 mM) [Ikeguchi 2006]; 0.4 mM for N-butyl-1,3-diaminopropane (IC50: 0.4 mM) [Ikeguchi 2006]
Function in Mus musculus: malfunction (in Gy mice, which lack spermine synthase activity, the content of dcAdoMet is significantly increased by 10-30fold in liver, brain and kidney and by 150fold in heart. Transgenic expression of spermine synthase in the Gy mice reverses all of the increases in dcAdoMet content and AdoMetDC, phenotypes, overview) [Pegg 2011]
Localisation in Mus musculus: cytosol [Pegg 2011]
Source tissue in Mus musculus: fibroblast (primary culture of embryonic fibroblast) [Ikeguchi 2003]; brain [Pegg 2011]; kidney [Pegg 2011]; liver [Pegg 2011]
Variants in Mus musculus: enzyme null mutant, lack of spermine increases sensitivity of cells to anti-tumor agents [Ikeguchi 2003]
Subunits in Mus musculus: dimer [Pegg 2010]
Application in Mus musculus: medicine (enzyme null mutant, lack of spermine increases sensitivity of cells to anti-tumor agents) [Ikeguchi 2003]
Names used in Mus musculus: SpmS [Ikeguchi 2006]; SMS [Pegg 2010]; spermine synthase (highly specific aminopropyltransferase) [Pegg 2010]; SpmSyn [Pegg 2010]

Protein in Camellia sinensis: A0A0E3DGE7 (cultivars Yingshuang, Baicha, 43 Longjing, and Longjingchangye) [Zhu 2015]
Natural substrates and products in Camellia sinensis: S-adenosyl 3-(methylthio)propylamine + spermidine -> S-methyl-5'-thioadenosine + spermine [Zhu 2015]
Function in Camellia sinensis: physiological function (the enzyme exerts a positive effect on antioxidant systems) [Zhu 2015]
Expression in Camellia sinensis: up-regulated (the gene expression is quickly induced by cold stress) [Zhu 2015]
Source tissue in Camellia sinensis: bud [Zhu 2015]; flower (lowest expression) [Zhu 2015]; fruit [Zhu 2015]; leaf (high expression) [Zhu 2015]; root (highest expression) [Zhu 2015]; stem [Zhu 2015]
Cloning in Camellia sinensis: expressed in Nicotiana tabacum leaves [Zhu 2015]
Names used in Camellia sinensis: SpmS [Zhu 2015]

Protein in Gentiana triflora: A0A0K2S254 (cultivar SpB) [Imamura 2015]
Natural substrates and products in Gentiana triflora: S-adenosyl 3-(methylthio)propylamine + spermidine -> S-methyl-5'-thioadenosine + spermine [Imamura 2015]
Source tissue in Gentiana triflora: leaf [Imamura 2015]; root [Imamura 2015]; stem [Imamura 2015]
Subunits in Gentiana triflora: x * 39000, SDS-PAGE [Imamura 2015]; x * 38998, calculated from amino acid sequence [Imamura 2015]
Molecular weight in Gentiana triflora: 39000 Da (x * 39000, SDS-PAGE) [Imamura 2015]
Cloning in Gentiana triflora: expressed in Escherichia coli BL21(DE3) cells [Imamura 2015]
Purification in Gentiana triflora: His GraviTrap column chromatography, and gel filtration [Imamura 2015]
Names used in Gentiana triflora: Spm synthase [Imamura 2015]; SpmS [Imamura 2015]

Protein in Arabidopsis thaliana: ecotype Columbia Col-0, 2 genes: ACAULIS5, i.e. ACL5, and SPMS [Imai 2004]; gene AtSPMS [Alet 2012]
Natural substrates and products in Arabidopsis thaliana: S-adenosylmethioninamine + spermidine -> 5'-methylthioadenosine + spermine (the enzyme, which is involved in the polyamine biosynthetic pathway in producing the final product spermine, is not essential for plant survival under normal growth conditions) [Imai 2004]
Substrates and products in Arabidopsis thaliana: S-adenosylmethioninamine + spermidine -> 5'-methylthioadenosine + spermine [Imai 2004]
Specific activity in Arabidopsis thaliana: polyamine content analysis of wild-type and transgenic plants [Imai 2004]
Function in Arabidopsis thaliana: malfunction (spermine and thermospermine synthesis mutants accumulate more Na+ and show decreased survival under salt stress compared to wild-type plants) [Alet 2012]; physiological function (spermine accumulation is involved in long-term salt stress. Induction of polyamine metabolism is a SOS-independent response to salinity) [Alet 2012]
Expression in Arabidopsis thaliana: up-regulated (gene AtSPMS is inducible by acute salt stress and abscisic acid) [Alet 2012]
Variants in Arabidopsis thaliana: the loss-of-function mutant of gene ACAULIS5 shows a severe defect in stem elongation, isolation of a T-DNA insertion mutant of gene SPMS, i.e. spms-1, showing decreased spermine levels but no obvious phenotypic alterations, an acl5-spms-1 double mutant contains no spermine but is fully viable as the wild-type and shows no phenotypic alterations under normal growth conditions, overview [Imai 2004]
Cloning in Arabidopsis thaliana: DNA sequence determination and analysis of gene SPMS, construction of expression vectors for recombinant expression in transgenic plants/mutants of genes ACAULIS5, i.e. ACL5, and SPMS [Imai 2004]

Protein in Malus sylvestris: var. domestica [Kitashiba 2005]
Substrates and products in Malus sylvestris: S-adenosyl-L-methioninamine + spermidine -> 5'-methylthioadenosine + spermine [Kitashiba 2005]
Source tissue in Malus sylvestris: flower [Kitashiba 2005]; fruit [Kitashiba 2005]
Cloning in Malus sylvestris: expressed in a yeast mutant deficient in Spm synthase, and in the Arabidopsis dwarf mutant acl5 [Kitashiba 2005]
Names used in Malus sylvestris: ACL5 [Kitashiba 2005]; Spm synthase [Kitashiba 2005]; SpmS [Kitashiba 2005]

Protein in Zea mays: studied in [Maruri-Lopez 2015]
Natural substrates and products in Zea mays: S-adenosyl 3-(methylthio)propylamine + spermidine -> S-methyl-5'-thioadenosine + spermine [Maruri-Lopez 2015]
Localisation in Zea mays: cytoplasm [Maruri-Lopez 2015]
Subunits in Zea mays: homodimer [Maruri-Lopez 2015]
Cloning in Zea mays: expressed in Escherichia coli [Maruri-Lopez 2015]
Names used in Zea mays: spermine synthase 1 [Maruri-Lopez 2015]; SPMS1 [Maruri-Lopez 2015]

Protein in Saccharomyces cerevisiae: only fungi where spermine synthase is found is the Saccharomycotina class of the Ascomycota [Pegg 2010]
Variants in Saccharomyces cerevisiae: yeast does not require spermine synthase since mutants in which this enzyme is deleted are viable and grow at a normal rate [Pegg 2010]
Subunits in Saccharomyces cerevisiae: dimer [Pegg 2010]
Names used in Saccharomyces cerevisiae: SMS [Pegg 2010]; spermine synthase (highly specific aminopropyltransferase) [Pegg 2010]; SpmSyn [Pegg 2010]

Protein in Lotus japonicus: spms (A2VC29) [Efrose 2008]
Source tissue in Lotus japonicus: root nodule (expression in nodule inner cortical cells, vascular bundles, and central tissues. Expression is maximal at early stages of nodule development, while at later stages, the level declines) [Efrose 2008]
Variants in Lotus japonicus: enzyme is able to functionally complement spermine deficiency in yeast [Efrose 2008]
Subunits in Lotus japonicus: x * 39700, calculated [Efrose 2008]
Molecular weight in Lotus japonicus: 39700 Da (x * 39700, calculated) [Efrose 2008]

Protein in Citrus sinensis: studied in [Wu 2009]
Activators (+) in Citrus sinensis: glycerol (After culture in embryo-inducing medium with 2% glycerol, expression pattern of the gene in the embryos at different stage are analyzed. The expression level of SPMS is progressively increased with maturation of the embryos.) [Wu 2009]
Source tissue in Citrus sinensis: callus (nucellar-derived embryogenic callus of Valencia sweet orange is maintained on callus growth medium composed of basal Murashige and Tucker salts, partially supplemented with glycerol, alpha-difluoromethylornithine or putrescine) [Wu 2009]
Names used in Citrus sinensis: spermine synthase [Wu 2009]; SpmS [Wu 2009]

Protein in Monosiga brevicollis: studied in [Pegg 2010]
Subunits in Monosiga brevicollis: dimer [Pegg 2010]
Names used in Monosiga brevicollis: SMS [Pegg 2010]; spermine synthase (highly specific aminopropyltransferase) [Pegg 2010]; SpmSyn [Pegg 2010]

Protein in Oryza sativa: studied in [Tao 2018]
Function in Oryza sativa: malfunction (OsSPMS1 knockout mutant show an increase in grain yield per plant in a high-yield variety, Suken118 suggesting that OsSPMS1 is an important target for yield enhancement in rice) [Tao 2018]; physiological function (the enzyme (OsSPMS1) negatively regulates seed germination, grain size, and grain yield per plant. OsSPMS1 affects ethylene synthesis and may regulate seed germination and plant growth by affecting the 1-aminocyclopropane-1-carboxylic acid and ethylene pathways) [Tao 2018]
Application in Oryza sativa: agriculture (OsSPMS1 knockout mutant show an increase in grain yield per plant in a high-yield variety, Suken118 suggesting that OsSPMS1 is an important target for yield enhancement in rice) [Tao 2018]
Names used in Oryza sativa: OsSPMS1 [Tao 2018]

Protein in Brassica rapa subsp. pekinensis: Chinese cabbage, var. Pak Choy [Sindhu 1984]
Substrates and products in Brassica rapa subsp. pekinensis: S-adenosylmethioninamine + spermidine -> 5'-methylthioadenosine + spermine [Sindhu 1984]
Source tissue in Brassica rapa subsp. pekinensis: leaf [Sindhu 1984]
Temperature optimum in Brassica rapa subsp. pekinensis: 37 °C [Sindhu 1984]

Protein in Prunus persica: studied in [Liu 2006]
Substrates and products in Prunus persica: S-adenosyl-L-methioninamine + spermidine -> 5'-methylthioadenosine + spermine [Liu 2006]
Source tissue in Prunus persica: fruit [Liu 2006]
Names used in Prunus persica: SpmS [Liu 2006]

Protein in Rattus norvegicus Wistar: Wistar [Hannonen 1972, Raina 1976]
Substrates and products in Rattus norvegicus Wistar: S-adenosylmethioninamine + spermidine -> 5'-methylthioadenosine + spermine [Hannonen 1972]

Protein in Rattus norvegicus Sprague-Dawley: Sprague-Dawley [Hibasami 1980]
Substrates and products in Rattus norvegicus Sprague-Dawley: S-adenosylmethioninamine + spermidine -> 5'-methylthioadenosine + spermine [Hibasami 1980]

Substrates and products in Rattus norvegicus Sprague Dawley: S-adenosylmethioninamine + spermidine -> 5'-methylthioadenosine + spermine [Hibasami 1980]

Protein in no activity in Caenorhabditis elegans / no activity in Hydra magnipapillata: studied in [Pegg 2010]

References:
[Hannonen 1972] Hannonen, P.; Jänne, J.; Raina, A. Partial purification and characterization of spermine synthase from rat brain (1972), Biochim. Biophys. Acta, 289, 225-231.
[Hibasami 1980] Hibasami, H.; Borchardt, R.T.; Chen, S.Y.; Coward, J.K.; Pegg, A.E. Studies of inhibition of rat spermidine synthase and spermine synthase (1980), Biochem. J., 187, 419-428.
[Sindhu 1984] Sindhu, R.K.; Cohen, S.S. Propylaminetransferases in chinese cabbage leaves (1984), Plant Physiol., 74, 645-649.
[Raina 1976] Raina, A.; Pajula, R.L.; Eloranta, T. A rapid assay method for spermidine and spermine synthases. Distribution of polyamine-synthesizing enzymes and methionine adenosyltransferase in rat tissues (1976), FEBS Lett., 67, 252-255.
[Ikeguchi 2003] Ikeguchi, Y.; Mackintosh, C.A.; McCloskey, D.E.; Pegg, A.E. Effect of spermine synthase on the sensitivity of cells to anti-tumour agents (2003), Biochem. J., 373, 885-892.
[Imai 2004] Imai, A.; Akiyama, T.; Kato, T.; Sato, S.; Tabata, S.; Yamamoto, K.T.; Takahashi, T. Spermine is not essential for survival of Arabidopsis (2004), FEBS Lett., 556, 148-152.
[Kitashiba 2005] Kitashiba, H.; Hao, Y.J.; Honda, C.; Moriguchi, T. Two types of spermine synthase gene: MdACL5 and MdSPMS are differentially involved in apple fruit development and cell growth (2005), Gene, 361, 101-111.
[Ikeguchi 2006] Ikeguchi, Y.; Bewley, M.C.; Pegg, A.E. Aminopropyltransferases: function, structure and genetics (2006), J. Biochem., 139, 1-9.
[Liu 2006] Liu, J.; Nada, K.; Pang, X.; Honda, C.; Kitashiba, H.; Moriguchi, T. Role of polyamines in peach fruit development and storage (2006), Tree Physiol., 26, 791-798.
[Efrose 2008] Efrose, R.C.; Flemetakis, E.; Sfichi, L.; Stedel, C.; Kouri, E.D.; Udvardi, M.K.; Kotzabasis, K.; Katinakis, P. Characterization of spermidine and spermine synthases in Lotus japonicus: induction and spatial organization of polyamine biosynthesis in nitrogen fixing nodules (2008), Planta, 228, 37-49.
[Wu 2009] Wu, X.B.; Wang, J.; Liu, J.H.; Deng, X.X. Involvement of polyamine biosynthesis in somatic embryogenesis of Valencia sweet orange (Citrus sinensis) induced by glycerol (2009), J. Plant Physiol., 166, 52-62.
[Pegg 2010] Pegg, A.E.; Michael, A.J. Spermine synthase (2010), Cell. Mol. Life Sci., 67, 113-121.
[Pegg 2011] Pegg, A.E.; Wang, X.; Schwartz, C.E.; McCloskey, D.E. Spermine synthase activity affects the content of decarboxylated S-adenosylmethionine (2011), Biochem. J., 433, 139-144.
[Alet 2012] Alet, A.I.; Sanchez, D.H.; Cuevas, J.C.; Marina, M.; Carrasco, P.; Altabella, T.; Tiburcio, A.F.; Ruiz, O.A. New insights into the role of spermine in Arabidopsis thaliana under long-term salt stress (2012), Plant Sci., 182, 94-100.
[Zhu 2015] Zhu, X.; Li, Q.; Hu, J.; Wang, M.; Li, X. Molecular cloning and characterization of spermine synthesis gene associated with cold tolerance in tea plant (Camellia sinensis) (2015), Appl. Biochem. Biotechnol., 177, 1055-1068.
[Imamura 2015] Imamura, T.; Fujita, K.; Tasaki, K.; Higuchi, A.; Takahashi, H. Characterization of spermidine synthase and spermine synthase - The polyamine-synthetic enzymes that induce early flowering in Gentiana triflora (2015), Biochem. Biophys. Res. Commun., 463, 781-786.
[Maruri-Lopez 2015] Maruri-Lopez, I.; Hernandez-Sanchez, I.E.; Ferrando, A.; Carbonell, J.; Jimenez-Bremont, J.F. Characterization of maize spermine synthase 1 (ZmSPMS1): Evidence for dimerization and intracellular location (2015), Plant Physiol. Biochem., 97, 264-271.
[Tao 2018] Tao, Y.; Wang, J.; Miao, J.; Chen, J.; Wu, S.; Zhu, J.; Zhang, D.; Gu, H.; Cui, H.; Shi, S.; Xu, M.; Yao, Y.; Gong, Z.; Yang, Z.; Gu, M.; Zhou, Y.; Liang, G. The spermine synthase OsSPMS1 regulates seed germination, grain size, and yield (2018), Plant Physiol., 178, 1522-1536 .